MNXR194098: reaction in the MetaNetX namespace

Reaction: S-adenosyl-L-homocysteine (MNXM1102167) + H(+) (MNXM1) + toralactone (MNXM87470) = S-adenosyl-L-methionine (MNXM1363767) + nor-toralactone (MNXM748200)
Mass and charge balanced.
Compounds:
- S-adenosyl-L-homocysteine (MNXM1102167; chebi:57856), C14H20N6O5S, charge 0, SMILES NC1=NC=NC2=C1N=CN2[C@@H]1O[C@H](CSCC[C@H]([NH3+])C(=O)[O-])[C@@H](O)[C@H]1O
- H(+) (MNXM1; mnx:PROTON), H, charge 1, SMILES [H+]
- toralactone (MNXM87470; chebi:78029), C15H12O5, charge 0, SMILES COC1=CC2=CC3=C(C(=O)OC(C)=C3)C(O)=C2C(O)=C1
- S-adenosyl-L-methionine (MNXM1363767; chebi:59789), C15H23N6O5S, charge 1, SMILES C[S+](CC[C@H]([NH3+])C(=O)[O-])C[C@H]1O[C@@H](N2C=NC3=C2N=CN=C3N)[C@H](O)[C@@H]1O
- nor-toralactone (MNXM748200; chebi:146018), C14H10O5, charge 0, SMILES CC1=CC2=C(C(=O)O1)C(O)=C1C(O)=CC(O)=CC1=C2

The same reaction in each source database:
- Rhea 62908: nor-toralactone + S-adenosyl-L-methionine = toralactone + S-adenosyl-L-homocysteine + H(+)
